13-Hydroxy-2-(hydroxymethylene)-3-oxo-13,17-seco-5alpha-androstan-17-oic acid, delta-lactone
KEGG compound C15459

Properties
  Formula: C20H28O4
  Exact mass: 332.1988
  Mol weight: 332.4339

Cross-references
  PubChem: 17396456
  ChEBI: 79956
  NIKKAJI: J2.794.492B
